HPS1 (Hermansky-Pudlak syndrome 1)
Signalling relations curated in SPIKE. Organism: Homo sapiens.

Interacts with: HPS4 (Y2H) [PMID 17145710]